Pathway figure: Role and mechanisms of polycomb repressive complex 2 on the regulation of osteogenic and neurogenic differentiation of stem cells
Paper: The role and mechanisms of polycomb repressive complex 2 on the regulation of osteogenic and neurogenic differentiation of stem cells. Yangyang Cao, et al. Cell Prolif. 2021 May;54(5):e13032. PMC8088470, F3
Possible Homo sapiens genes, matched automatically to the figure's text: WNT6, WNT10A, FHL1, IBSP, MX1, RUNX2, SP7, ZBTB16, CDK1, EZH2, MSC, WNT5A, CTNNB1, IRF8
Possible Mus musculus genes, matched automatically to the figure's text: Wnt6, Wnt10a, Fhl1, Ibsp, Mx1, Runx2, Sp7, Zbtb16, Cdk1, Ezh2, Msc, Wnt5a, Ctnnb1, Irf8

Caption: The role of PRC2 core subunits EZH2 in the osteogenic differentiation of stem cell. The core subunit of PRC2, EZH2 activates WNT1, WNT6, and Wnt10a in mBMSCs and increases bone formation of osteoporosis mice. Contrarily, inhibition of EZH2 upregulates the osteoblast‐related genes FHL1, IBSP, MX1, RUNX2, SP7, and ZBTB16 in hBMSCs. With the inhibition of EZH2, the osteogenic differentiation of hADSCs and hAF‐MSCs are enhanced. Knockdown of EZH2 expression shows the decreased H3K27me3 level on the WNT1, WNT5A and β‐catenin promoters, the activation of WNT/β‐catenin signalling pathway and the upregulated osteogenesis of hDFSCs. Similarly, EZH2 deletion also upregulates β‐catenin and enhances osteogenesis of hDPSCs. In pre‐diabetic NOD mice model, EZH2 is found to bind to the IRF8 promoter in hBMDCs and further represses bone loss. And it has been identified that EZH2‐modified H3K27me3 during the lineage specification of stem cells can be effectively reduced by CDK1, GSK126 and DZNep
